Ascorbate Biosynthesis during Early Fruit Development Is the Main Reason for Its Accumulation in Kiwi
Ascorbate Biosynthesis during Early Fruit Development Is the Main Reason for Its Accumulation in Kiwi. Mingjun Li, et al. PLoS One. 2010;5(12):e14281. PMC3000333, F1

(A) suggested pathways of AsA biosynthesis. D-Glu, D-glucose; L-Gal, L-galactose; L-GL, L-galactono-1,4-lactone; L-Gul, L-gulose; L-GulL, L-gulono-1,4-lactone; D-GalUR, D-galacturonate reductase, GDP-D-Man, GDP-D-mannose. (B) AsA synthesis genes in main L-galactose pathway. GMP, GDP-mannose pyrophosphorylase; GME, GDP-mannose-3′,5′-epimerase; GGP, GDP-L-galactose-1-phosphate phosphorylase; GPP, L-galactose-1-phosphate phosphatase; GalDH, L-galactose dehydrogenase; GalLDH, L-galactono-1,4-lactone dehydrogenase. (C) recycling system for oxidized AsA. MDHA, monodehydroascorbate; MDHAR, monodehydroascorbate reductase; DHA, dehydroascorbate; DHAR, dehydroascorbate reductase.

Automatic matches of the figure's words to Homo sapiens gene names (unchecked): NT5C2
